The biosynthetic pathway of isoleucine in the E
Random mutagenesis of 1-aminocyclopropane-1-carboxylate synthase: A key enzyme in ethylene biosynthesis. Alice S. Tarun, et al. Proc Natl Acad Sci U S A. 1998 Aug 18;95(17):9796-9801. PMC21416, Figure 2

The biosynthetic pathway of isoleucine in the E. coli auxotroph JHM544 (shaded). The pathway was engineered to allow Ile autotrophy by integrating ACC deaminase into the genome, yielding an E. coli named JAde 6, which can metabolize ACC synthesized when transformed with ACC synthase.
